lovastatin acid (cpd35468) in ModelSEED biochemistry

formula C24H37O6, charge -1, mass 421.553; SMILES CC[C@H](C)C(=O)O[C@H]1C[C@@H](C)C=C2C=C[C@H](C)[C@H](CC[C@@H](O)C[C@@H](O)CC(=O)[O-])[C@H]21; InChIKey QLJODMDSTUBWDW-BXMDZJJMSA-M

Synonyms: (3R,5R)-7-[(1S,2S,6R,8S,8aR)-2,6-dimethyl-8-{[(2S)-2-methylbutanoyl]oxy}-1,2,6,7,8,8a-hexahydronaphthalen-1-yl]-3,5-dihydroxyheptanoate; lovastatin acid(1-); lovastatin carboxylate

MetaCyc CPD-16924; ChEBI 79038

Formed in:
- H2O + Lovastatin => H+ + lovastatin acid (rxn42059)
- monacolin J acid + 2-methylbutanoyl-LovF <=> ACP + lovastatin acid (rxn44334, EC 2.3.1.238)
- monacolin J acid + (S)-2-methylbutanoyl-[2-methylbutanoate polyketide synthase] <=> lovastatin acid + holo-[2-methylbutanoate polyketide synthase] (rxn51646)